MNXR107058: AMP:thymidine 5'-phosphotransferase

Reaction: adenosine (MNXM1105760) + dTMP (MNXM257) = thymidine (MNXM420) + AMP (MNXM728294)
Mass and charge balanced.
Compounds:
- adenosine (MNXM1105760; chebi:16335), C10H13N5O4, charge 0, SMILES NC1=NC=NC2=C1N=CN2[C@@H]1O[C@H](CO)[C@@H](O)[C@H]1O
- dTMP (MNXM257; chebi:63528), C10H13N2O8P, charge -2, SMILES CC1=CN([C@H]2C[C@H](O)[C@@H](COP(=O)([O-])[O-])O2)C(=O)NC1=O
- thymidine (MNXM420; chebi:17748), C10H14N2O5, charge 0, SMILES CC1=CN([C@H]2C[C@H](O)[C@@H](CO)O2)C(=O)NC1=O
- AMP (MNXM728294; chebi:456215), C10H12N5O7P, charge -2, SMILES NC1=NC=NC2=C1N=CN2[C@@H]1O[C@H](COP(=O)([O-])[O-])[C@@H](O)[C@H]1O
EC numbers: 2.7.1.114 (AMP--thymidine kinase)

The same reaction in each source database:
- KEGG R01571 (AMP:thymidine 5'-phosphotransferase): AMP + Thymidine <=> Adenosine + dTMP
- MetaCyc AMP--THYMIDINE-KINASE-RXN: AMP + thymidine = dTMP + adenosine
- Rhea 14913: thymidine + AMP = dTMP + adenosine
- ModelSEED rxn01147 (AMP:thymidine 5'-phosphotransferase; AMP-thymidine kinase; R01571; adenylate-nucleoside phosphotransferase,): AMP + Thymidine = Adenosine + dTMP
